Reaction: sulfate [side 1] + malonate [side 2] = sulfate [side 2] + malonate [side 1]
Mass and charge balanced. Transport between compartments.
Compounds:
- sulfate (MNXM58; chebi:16189), O4S, charge -2, SMILES O=S(=O)([O-])[O-]
- malonate (MNXM730881; chebi:15792), C3H2O4, charge -2, SMILES O=C([O-])CC(=O)[O-]

The same reaction in each source database:
- BiGG: Sulfate [cytosol] + Malonate; propanedioate [mitochondrion] = Sulfate [mitochondrion] + Malonate; propanedioate [cytosol]
- Rhea: malonate(in) + sulfate(out) = malonate(out) + sulfate(in)
- VMH: sulfate [mitochondrion] + Malonate [cytosol] => sulfate [cytosol] + Malonate [mitochondrion]

Names: Mitochondrial Carrier (MC)
EC numbers: 2.A.29.2.2
Source identifiers: BiGG r0835, Rhea 73195, VMH r0835
MetaNetX MNXR105398
